TP53BP1 (tumor protein p53 binding protein 1)
Homo sapiens, CollecTRI2

Regulator class: transcription cofactor
Content: signed links from curated resources and from text mining of abstracts (ExTRI2); counts in brackets are statements of an increase or a decrease

Activated targets (12):
- PLAG1 (PLAG1 zinc finger): ExTRI2; PMID 36136101
- CASP9 (caspase 9): ExTRI2; PMID 27838786
- CDH1 (cadherin 1): ExTRI2 (2 up, 0 down); PMID 26011542
- CDKN1A (cyclin dependent kinase inhibitor 1A): ExTRI2 (2 up, 0 down); PMID 10074903, 27982581, 26843106
- TP53 (tumor protein p53): ExTRI2 (15 up, 3 down); PMID 30720168, 17927872, 11013253, 27432897, 31267591, 18840612, 27477698, 27546791 and 9 more
- ATM (ATM serine/threonine kinase): ExTRI2 (7 up, 0 down); PMID 15279780, 27499037, 20010693, 14695167
- CENPF (centromere protein F): ExTRI2; PMID 27477698
- BRCA1 (BRCA1 DNA repair associated): ExTRI2, TRRUST (8 up, 2 down); PMID 15970701, 21914189, 28594273, 37581122, 19001859, 32139898, 30352856, 28213517
- CHEK2 (checkpoint kinase 2): ExTRI2 (2 up, 2 down); PMID 30720168, 27499037, 12640136, 12551934
- MMP2 (matrix metallopeptidase 2): ExTRI2; PMID 11585747
- AICDA (activation induced cytidine deaminase): ExTRI2; PMID 15077110
- CST12P (cystatin 12, pseudogene): ExTRI2; PMID 37306046

Repressed targets (19):
- RNF168 (ring finger protein 168): ExTRI2; PMID 32213544
- E2F1 (E2F transcription factor 1): ExTRI2; PMID 12646190
- RBBP8 (RB binding protein 8, endonuclease): ExTRI2 (0 up, 2 down); PMID 23345425
- CHEK1 (checkpoint kinase 1): ExTRI2 (1 up, 2 down); PMID 30720168, 23422000
- RIF1 (replication timing regulatory factor 1): ExTRI2 (1 up, 3 down); PMID 28213517, 31822909, 35472331, 15342490, 23486525, 23475880, 28544931, 37306046 and 10 more
- MAD2L2 (mitotic arrest deficient 2 like 2): ExTRI2; PMID 32499490, 36075897, 25799992, 29160738, 30254264, 30022168, 32558186
- CDC20 (cell division cycle 20): ExTRI2; PMID 12884364
- CTSL (cathepsin L): ExTRI2; PMID 21750527
- H2AX (H2A.X variant histone): ExTRI2; PMID 32213544
- BCL2 (BCL2 apoptosis regulator): ExTRI2; PMID 27838786
- PALB2 (partner and localizer of BRCA2): ExTRI2; PMID 32041954
- DDIT4 (DNA damage inducible transcript 4): ExTRI2; PMID 34007043
- JUN (Jun proto-oncogene, AP-1 transcription factor subunit): ExTRI2; PMID 8524315
- CASP3 (caspase 3): ExTRI2 (1 up, 1 down); PMID 27838786, 12646190
- CXCL8 (C-X-C motif chemokine ligand 8): ExTRI2; PMID 11585747
- VEGFA (vascular endothelial growth factor A): ExTRI2; PMID 11585747
- ZEB1 (zinc finger E-box binding homeobox 1): ExTRI2; PMID 26011542
- XRCC1 (X-ray repair cross complementing 1): ExTRI2; PMID 34216544
- IGHD (immunoglobulin heavy constant delta): ExTRI2; PMID 16427010

Targets with no sign in the literature, given a positive sign by the database's default rules (12):
- UIMC1 (ubiquitin interaction motif containing 1): ExTRI2; PMID 27465548
- PAXIP1 (PAX interacting protein 1): ExTRI2; PMID 28213517, 35216668, 25512557, 37784360, 30254264
- TYMS (thymidylate synthetase): ExTRI2; PMID 24040364
- RB1 (RB transcriptional corepressor 1): ExTRI2; PMID 25185200, 25049398
- DPYD (dihydropyrimidine dehydrogenase): ExTRI2; PMID 24040364
- CTC1 (CST telomere replication complex component 1): ExTRI2; PMID 30022158
- EXO1 (exonuclease 1): ExTRI2; PMID 22326273
- DDX11 (DEAD/H-box helicase 11): ExTRI2; PMID 33879618
- STON1 (stonin 1): ExTRI2; PMID 30022158
- TEN1 (TEN1 subunit of CST complex): ExTRI2; PMID 30022158
- DYNLL1 (dynein light chain LC8-type 1): ExTRI2; PMID 30982887
- GYPA (glycophorin A (MNS blood group)): ExTRI2; PMID 23680719
